EC 3.2.1.11: dextranase

Other names: alpha-1,6-glucan-6-glucanohydrolase
Class: Hydrolases (EC 3.-.-.-) > Glycosylases (EC 3.2.-.-) > Glycosidases, i.e. enzymes hydrolyzing O- and S-glycosyl compounds (EC 3.2.1.-)
Reaction catalysed:
- Endohydrolysis of (1->6)-alpha-D-glucosidic linkages in dextran

Swiss-Prot proteins (7 in 7 organisms):
- Arthrobacter globiformis: P70744
- Arthrobacter sp. (strain CB-8): P39652
- Bacillus licheniformis: C0HJE3
- Streptococcus downei (Streptococcus sobrinus): dex (P39653)
- Streptococcus mutans serotype c (strain ATCC 700610 / UA159): dexA (Q54443)
- Streptococcus salivarius: dex (Q59979)
- Talaromyces minioluteus (Filamentous fungus) (Penicillium minioluteum): DEX (P48845)
